Ppp1r16a (MGI:MGI:1920312)
GO-CAM causal activity model. Organism: Mus musculus.

Other statements:
- Ppp1r16a (located in cytosol) [PMID 11336659]